Curated chemical-gene interactions, Comparative Toxicogenomics Database
Organism: Oryctolagus cuniculus

The compound affects the activity of protein:
- ALOX15 (PMID 10995031)

Interactions in context:
- [the compound co-treated with thyme oil] inhibits the reaction [[chlorantranilipole co-treated with cyhalothrin] results in increased expression of AFP protein] (PMID 39788439)
- the compound inhibits the reaction [ALOX15 protein results in increased abundance of cholesteryl ester hydroperoxide] (PMID 9448720)
- the compound inhibits the reaction [ALOX15 protein results in increased degradation of alpha-Tocopherol] (PMID 9448720)
- [the compound co-treated with thyme oil] inhibits the reaction [[chlorantranilipole co-treated with cyhalothrin] results in decreased expression of ESR1 protein] (PMID 39788439)
- the compound affects the reaction [3,4-dihydroxyphenylacetaldehyde binds to and affects the metabolism of GAPDH protein] (PMID 19537779)
- [Trimetazidine co-treated with Acetylcysteine co-treated with the compound co-treated with Insulin] inhibits the reaction [aluminum phosphide results in increased expression of NOS2 protein] (PMID 34665895)
- [the compound co-treated with thyme oil] inhibits the reaction [[chlorantranilipole co-treated with cyhalothrin] results in decreased expression of PGR protein] (PMID 39788439)

Effects on cell and tissue processes:
- [Trimetazidine co-treated with Acetylcysteine co-treated with the compound co-treated with Insulin] inhibits the reaction [aluminum phosphide results in increased collagen fibril organization], in Liver (PMID 34665895)
- [Trimetazidine co-treated with Acetylcysteine co-treated with the compound co-treated with Insulin] inhibits the reaction [aluminum phosphide results in increased collagen fibril organization], in Heart (PMID 34665895)
- the compound affects the reaction [ALOX15 protein results in increased lipid catabolic process] (PMID 10995031)
- the compound results in increased lipid oxidation, in Erythrocytes (PMID 25305479)
- the compound inhibits the reaction [ALOX15 protein results in increased lipoprotein lipid oxidation] (PMID 9448720)
- the compound results in decreased positive regulation of apoptotic process, in Corpus Luteum (PMID 10342842)
- [the compound co-treated with thyme oil] inhibits the reaction [[chlorantranilipole co-treated with cyhalothrin] results in increased positive regulation of extracellular matrix organization], in Ovary (PMID 39788439)
- the compound results in increased positive regulation of reactive oxygen species metabolic process, in Erythrocytes (PMID 25305479)
- [Trimetazidine co-treated with Acetylcysteine co-treated with the compound co-treated with Insulin] inhibits the reaction [aluminum phosphide affects regulation of heart rate], in Cardiovascular System (PMID 34665895)
- [the compound co-treated with thyme oil] affects the reaction [[chlorantranilipole co-treated with cyhalothrin] affects regulation of ovarian follicle development], in Ovary, Ovarian Follicle (PMID 39788439)

Compound: Ascorbic Acid (MeSH D001205)
